Automatic matches of the figure's words to Homo sapiens gene names (unchecked): NFKB1, CXCL8, IL32, IL1B, TNF

Caption: Microbial infection induced expression of IL-32 results in gastric inflammation. Microbial infection (H. pylori) leads to the upregulation of cagPAI cluster of genes which through the activation of NF-κB pathway results in the synthesis of IL-32 and some other potent inflammatory cytokines (IL-1, IL-8, and TNF-α) that results in gastric inflammation. The resulting inflammation self-augments the activation of NF-κB pathway which further aggravates the situation.
Paper: IL-32: A Novel Pluripotent Inflammatory Interleukin, towards Gastric Inflammation, Gastric Cancer, and Chronic Rhino Sinusitis. Muhammad Babar Khawar, et al. Mediators Inflamm. 2016;2016:8413768. PMC4837279, F3
Pathway figure: Microbial infection induced expression of IL-32 results in gastric inflammation
